Reaction: apoTorA + N-MocA-C-MobA <-> Enzyme-ligand complex (SABIO-RK)

Escherichia coli: molybdenum cofactor cytidylyltransferase (EC 2.7.7.76), mobA (P32173), mocA (Q46810), torA (P33225). Source: Molybdopterin dinucleotide biosynthesis in Escherichia coli: identification of amino acid residues of molybdopterin dinucleotide transferases that determine specificity for binding of guanine or cytosine nucleotides (PMID 21081498).
  - apoTorA + N-MocA-C-MobA => Enzyme-ligand complex